Developmental Changes in the Metabolic Network of Snapdragon Flowers
Developmental Changes in the Metabolic Network of Snapdragon Flowers. Joëlle K. Muhlemann, et al. PLoS One. 2012;7(7):e40381. PMC3394800, Figure 4

Developmental gene expression changes in (A) glycoylsis and the (B) pentose phosphate pathway are illustrated as in . 6PGD: 6-phosphogluconate dehydrogenase, 6PGL: 6-phosphogluconolactonase, FBA: fructose-bisphosphate aldolase, G6PD: glucose-6-phosphate dehydrogenase, GAPDH: glyceraldehyde-3-phosphate dehydrogenase, PFK/PFP: phosphofructokinase/6-phosphofructo-1-phosphotransferase, PGK: phosphoglycerate kinase, PGM: phosphoglycerate mutase, PK: pyruvate kinase, PPH: phosphopyruvate hydratase, RPE: ribulose-phosphate 3-epimerase, RPI: ribose-5-phosphate isomerase, TAL: transaldolase, TKL: transketolase, TPI: triose-phosphate isomerase.

Possible Homo sapiens genes, matched automatically to the figure's text: G6PD, GAPDH, RPE
